EC 4.2.3.23: germacrene-A synthase

Reaction catalysed:
- (2E,6E)-farnesyl diphosphate = (+)-(R)-germacrene A + diphosphate
Other names: (+)-(10R)-germacrene A synthase; (+)-germacrene A synthase; GAS; germacrene A synthase
Comments:
- While germacrene A is an enzyme-bound intermediate in the biosynthesis of a number of phytoalexins, e.g. EC 4.2.3.9 from some species and EC 4.2.3.21, it is the sole sesquiterpenoid product formed in chicory.
Class: Lyases (EC 4.-.-.-) > Carbon-oxygen lyases (EC 4.2.-.-) > Acting on phosphates (EC 4.2.3.-)
Rhea reactions: (2E,6E)-farnesyl diphosphate = (+)-(R)-germacrene A + diphosphate (RHEA:12516)
Cofactors recorded on its proteins: Mg(2+) (10), Mn(2+) (1)
Pathways recorded on its proteins:
- Secondary metabolite biosynthesis; terpenoid biosynthesis (9)

Swiss-Prot proteins (10 in 8 organisms):
- Cichorium intybus (Chicory): Q8LSC3, Q8LSC2
- Coprinopsis cinerea (strain Okayama-7 / 130 / ATCC MYA-4618 / FGSC 9003) (Inky cap fungus) (Hormographiella aspergillata): COP3 (A8NE23)
- Helianthus annuus (Common sunflower): GAS1 (Q4U3F7), GAS2 (B0FGA9)
- Humulus lupulus (European hop): B6SCF6
- Matricaria chamomilla var. recutita (German chamomile) (Chamomilla recutita): I6QSN0
- Pogostemon cablin (Patchouli) (Mentha cablin): Q49SP5
- Tanacetum parthenium (Feverfew) (Matricaria parthenium): GAS (F8UL80)
- Xanthium strumarium (Rough cocklebur): TPS3 (A0A0D4D912)
